An enzyme

Reaction:
- L-arginine + 2-oxoglutarate = 5-guanidino-2-oxopentanoate + L-glutamate

Reactions in KEGG:
- L-Arginine + 2-Oxoglutarate <=> 5-Guanidino-2-oxopentanoate + L-Glutamate (R13305)

Substrates:
- L-arginine; 2-oxoglutarate

Products:
- 5-guanidino-2-oxopentanoate; L-glutamate

The enzyme described above: L-arginine:2-oxoglutarate transaminase
EC 2.6.1.125
Class: Transferases > Transferring nitrogenous groups > Transaminases
Systematic name: L-arginine:2-oxoglutarate aminotransferase
Also called: argM (gene name); arginine-alpha-ketoglutarate transaminase

Comment:
- Requires pyridoxal 5'-phosphate. The enzyme, characterized from several bacterial species, is known to participate in L-arginine degradation and in the biosynthesis of the rare amino acid (3R)-3-methyl-L-arginine. The enzyme from Streptomyces arginensis also catalyses the activity of EC 2.6.1.126, L-aspartate:5-guanidino-3-methyl-2-oxopentanoate transaminase.

Orthologs:
- L-arginine:2-oxoglutarate/L-aspartate:5-guanidino-3-methyl-2-oxopentanoate transaminase (argM, K27543)

History:
- EC 2.6.1.125 created 2024

References:
- Tachiki T et al. Purification, properties and formation of arginine-alpha-ketoglutarate transaminase in Arthrobacter simplex. Biochim Biophys Acta 615:79-84 (1980) PMID:7426667
- Feng J et al. Biosynthesis of the beta-methylarginine residue of peptidyl nucleoside arginomycin in Streptomyces arginensis NRRL 15941. Appl Environ Microbiol 80:5021-7 (2014) PMID:24907335
